Urea degradation in Mycobacteroides abscessus (strain ATCC 19977 / DSM 44196 / CCUG 20993 / CIP 104536 / JCM 13569 / NCTC 13031 / TMC 1543 / L948) (Mycobacterium abscessus)

Class: Nitrogen metabolism

Sub-pathway: CO(2) and NH(3) from urea (urease route)
Step 1 of 1: Urease subunit gamma, gene ureA (MAB_2423), UniProt B1MB83, EC 3.5.1.5
  urea + 2 H2O + H(+) = hydrogencarbonate + 2 NH4(+) [RHEA:20557]
  Location: Cytoplasm
  Evidence for the pathway: by sequence model
Step 1 of 1: Urease subunit alpha, gene ureC (MAB_2425), UniProt B1MB85, EC 3.5.1.5
  urea + 2 H2O + H(+) = hydrogencarbonate + 2 NH4(+) [RHEA:20557]
  Cofactors: Ni cation
  Location: Cytoplasm
  Evidence for the pathway: by sequence model
